Curated chemical-gene interactions, Comparative Toxicogenomics Database
Organism: organism not stated

Effects on cell and tissue processes:
- [Aflatoxin B1 metabolite results in increased DNA modification] which results in increased abundance of the compound (PMID 33595290)

Compound: aflatoxin B1-formamidopyrimidine (MeSH C061392)
